Transcriptional regulation of brown and beige adipocyte differentiation by EBF2

Organism: Homo sapiens
Source: Reactome R-HSA-9844594

EBF2 (Early B-cell factor 2) is a transcription factor that marks committed brown and beige preadipocytes. EBF2 cooperates with PPARG, a master regulator of adipogenesis, to activate the brown/beige adipocyte thermogenic program (inferred from mouse homologs in Rajakumari et al. 2013). In white adipocytes, the activity of EBF2 is negatively regulated by binding of the transcription factor ZNF423, a key transcription factor for white adipocyte differentiation. In brown/beige fate-committed cells, the interaction between ZNF423 and EBF2 is impeded by BMP7, which acts as a positive regulator of brown/beige adipogenesis (inferred from mouse homologs in Shao et al. 2016; Shao et al. 2021). Direct transcriptional targets of EBF2 include PRDM16, UCP1, and PPARA genes. Other marker genes of brown/beige adipocytes, such as CIDEA, PPARGC1A, COX7A, and DIO2 are positively regulated by EBF2 and probably also direct targets of EBF2 (inferred from mouse homologs in Rajakumari et al. 2013; Wang et al. 2014; Stine et al. 2016; Shapira et al. 2017; Lai et al. 2017; Angueira et al. 2020). Based on mouse studies, EBF1 may function partially redundantly with EBF2 in regulation of thermogenesis genes (Angueira et al. 2020). Transcriptional activity of EBF2 is positively regulated by binding of the long noncoding RNA (lncRNA) Blnc1 (inferred from mouse homologs in Zhao et al. 2014; Mi et al. 2017). Based on mouse studies, EBF2 was reported to recruit the BAF chromatin remodeling complex to activate the transcription of target genes (Shapira et al. 2017; Liu et al. 2020). In addition to PPARG, based on mouse studies, EBF2 was reported to cooperate with other transcription factors such as SIX1 during brown/beige adipogenesis (Brunmeir et al. 2016). Besides ZNF423, based on mouse studies, other transcription factors, such as ID1 (Patil et al. 2017) and TLE3 (Pearson et al. 2019), have been reported to act as inhibitors of EBF2-mediated transcription. The transcription factor GATA6 was reported to directly stimulate EBF2 transcription during mouse beige/brown thermogenesis (Jun et al. 2023). Besides BPM7, BPM9-mediated upregulation of FGFR3 (Yamamoto et al. 2022), and FGF11 (Jiang et al. 2023) have been reported as indirect activators of EBF2 transcriptional activity in mouse and goat, respectively. ZAG (Zinc-alpha2-glycoprotein), a tumor secretory factor, has been reported to stimulate EBF2 expression, which contributes to white adipose tissue browning and energy wasting in cancer-related cachexia (Elattar et al. 2018). In the single cell atlas of human white adipose tissue (Emont et al. 2022) it was reported that the EBF2-positive hAd6 white adipocyte subpopulation with UCP1 expression, consistent with the beige profile, shows an association with increased BMI and visceral adiposity. For review, please refer to Wang and Seale 2016.
Evidence (PubMed): 28270523, 32130892, 23499423, 37446019, 28123941, 25002143, 37647897, 25197048, 28398509, 31123067, 28428261, 35296864, 27923061, 27552974, 27238639, 35738051, 29570397, 34620682, 26844207, 32404872

Parent pathway: Transcriptional regulation of brown and beige adipocyte differentiation

Steps, following the curated links (steps without a link are placed after those that make their inputs):

(1) EBF2 binds Blnc1 lncRNA
Equation: EBF2 + HNRNPU + Blnc1 lncRNA => EBF2:Blnc1 lncRNA:HNRNPU
Location: nucleoplasm
Mouse lncRNA named Blnc1 (for Brown fat lncRNA 1) is a nuclear lncRNA that was found to promote mouse brown and beige adipocyte differentiation and function. The mouse Blnc1 lncRNA forms a complex with the transcription factor EBF2 and stimulates EBF2-mediated activation of thermogenic genes, such as Ucp1. Blnc1 lncRNA gene also possesses an EBF-binding site in its promoter, and its expression is positively regulated by EBF2, thus creating a positive feedback loop (Zhao et al. 2014). Blnc1 lncRNA is conserved in humans, especially in the RNA domain 1 (RD1) region, which is necessary and sufficient for the interaction with EBF2 and stimulation of the thermogenic gene expression program in brown adipocytes (Mi et al. 2017). Human Blnc1 lncRNA can compensate for mouse Blnc1 lncRNA deficiency in mouse brown preadipocytes. HNRNPU (heterogeneous nuclear ribonucleoprotein U) facilitates the interaction between Blnc1 lncRNA and EBF2 by directly participating in the formation of the EBF2 ribonucleoprotein complex (Mi et al. 2017). The specific expression of Blnc1 lncRNA in mature mouse brown adipocytes was confirmed in Brunmeir et al. 2016.
Where:
  EBF2:Blnc1 lncRNA:HNRNPU = complex of EBF2, HNRNPU, Blnc1 lncRNA
Evidence (PubMed): 27923061, 28123941, 25002143
Leads to: step 12, step 11, step 2, step 5, step 13, step 10

(2) EBF2 binds target gene loci
Equation: 8 EBF2,EBF2:Blnc1 lncRNA:HNRNPU + PPARA gene, PRDM16 gene, UCP1 gene, (CIDEA gene, COX7A1 gene, DIO2 gene, ELOVL3 gene, PPARGC1A gene) => EBF2, EBF2:Blnc1 lncRNA:HNRNPU:PPARA gene, PRDM16 gene, UCP1 gene, (CIDEA gene, COX7A1 gene, DIO2 gene, ELOVL3 gene, PPARGC1A gene)
Location: nucleoplasm
Based on mouse studies, EBF2 transcription factor promotes brown/beige adipogenesis by binding to EBF consensus sites in the regulatory sequences of target genes. In mouse brown and beige lineages, direct EBF2 binding has been demonstrated for PRDM16 gene (Rajakumari et al. 2013), PPARA gene (Shapira et al. 2017; Shao et al. 2021), and UCP1 gene (Shapira et al. 2017; Liu et al. 2020; Shao et al. 2021). Several other genes are annotated as candidate EBF2 target genes because they were shown in multiple studies to be positively regulated by EBF2 but binding of EBF2 to their regulatory sequences has not been explicitly reported. Candidate EBF2 target genes are CIDEA (Rajakumari et al. 2013; Wang et al. 2014; Zhao et al. 2014; Stine et al. 2016; Brunmeir et al. 2016; Shapira et al. 2017; Pearson et al. 2019), COX7A1 (Rajakumari et al. 2013; Wang et al. 2014; Zhao et al. 2014; Stine et al. 2016; Shapira et al. 2017), DIO2 (Rajakumari et al. 2013; Zhao et al. 2014; Shao et al. 2016; Mi et al. 2017; Shapira et al. 2017; Patil et al. 2017; Pearson et al. 2019; Shao et al. 2021), ELOVL3 (Shao et al. 2016; Mi et al. 2017; Liu et al. 2020), and PPARGC1A (Rajakumari et al. 2013; Wang et al. 2014; Zhao et al. 2014; Stine et al. 2016; Mi et al. 2017; Shapira et al. 2017).
Where:
  EBF2,EBF2:Blnc1 lncRNA:HNRNPU = any of EBF2:Blnc1 lncRNA:HNRNPU, EBF2
  PPARA gene, PRDM16 gene, UCP1 gene, (CIDEA gene, COX7A1 gene, DIO2 gene, ELOVL3 gene, PPARGC1A gene) = any of PPARA gene, PRDM16 gene, UCP1 gene, CIDEA gene, COX7A1 gene, DIO2 gene, ELOVL3 gene, PPARGC1A gene
  EBF2, EBF2:Blnc1 lncRNA:HNRNPU:PPARA gene, PRDM16 gene, UCP1 gene, (CIDEA gene, COX7A1 gene, DIO2 gene, ELOVL3 gene, PPARGC1A gene) = any of EBF2, EBF2:Blnc1 lncRNA:HNRNPU:PPARA gene, EBF2, EBF2:Blnc1 lncRNA:HNRNPU:PRDM16 gene, EBF2, EBF2:Blnc1 lncRNA:HNRNPU:UCP1 gene, EBF2, EBF2:Blnc1 lncRNA:HNRNPU:CIDEA gene, EBF2, EBF2:Blnc1 lncRNA:HNRNPU:COX7A1 gene, EBF2, EBF2:Blnc1 lncRNA:HNRNPU:DIO2 gene, EBF2, EBF2:Blnc1 lncRNA:HNRNPU:ELOVL3 gene, EBF2, EBF2:Blnc1 lncRNA:HNRNPU:PPARGC1A gene
  EBF2, EBF2:Blnc1 lncRNA:HNRNPU:PPARA gene = complex of EBF2,EBF2:Blnc1 lncRNA:HNRNPU, PPARA gene
  EBF2, EBF2:Blnc1 lncRNA:HNRNPU:PRDM16 gene = complex of EBF2,EBF2:Blnc1 lncRNA:HNRNPU, PRDM16 gene
  EBF2, EBF2:Blnc1 lncRNA:HNRNPU:UCP1 gene = complex of EBF2,EBF2:Blnc1 lncRNA:HNRNPU, UCP1 gene
  EBF2, EBF2:Blnc1 lncRNA:HNRNPU:CIDEA gene = complex of EBF2,EBF2:Blnc1 lncRNA:HNRNPU, CIDEA gene
  EBF2, EBF2:Blnc1 lncRNA:HNRNPU:COX7A1 gene = complex of EBF2,EBF2:Blnc1 lncRNA:HNRNPU, COX7A1 gene
  EBF2, EBF2:Blnc1 lncRNA:HNRNPU:DIO2 gene = complex of EBF2,EBF2:Blnc1 lncRNA:HNRNPU, DIO2 gene
  EBF2, EBF2:Blnc1 lncRNA:HNRNPU:ELOVL3 gene = complex of EBF2,EBF2:Blnc1 lncRNA:HNRNPU, ELOVL3 gene
  EBF2, EBF2:Blnc1 lncRNA:HNRNPU:PPARGC1A gene = complex of PPARGC1A gene, EBF2,EBF2:Blnc1 lncRNA:HNRNPU
Evidence (PubMed): 31123067, 28428261, 28270523, 27923061, 23499423, 27238639, 28123941, 34620682, 25002143, 32404872, 26844207, 25197048
Leads to: step 8, step 3, step 7, step 6, step 9

(3) ZNF423 binds EBF2 at EBF2-target gene loci
Equation: 6 ZNF423 + EBF2, EBF2:Blnc1 lncRNA:HNRNPU: PPARA gene, PRDM16 gene, UCP1 gene, (CIDEA gene, DIO2 gene, ELOVL3 gene) => ZNF423:EBF2, EBF2:Blnc1 lncRNA:HNRNPU:PPARA gene, PRDM16 gene, UCP1 gene, (CIDEA gene, DIO2 gene, ELOVL3 gene)
Location: nucleoplasm
Inhibitors (-): ZNF423:p-2S-SMAD1:p-2S-SMAD1:SMAD4 (active unit: p-2S-SMAD1:p-2S-SMAD1:SMAD4)
Based on studies in mice, the transcription factor ZNF423 (also known as ZFP423), whose expression is enriched in white compared with brown adipocytes, can form a complex with EBF2 at EBF2 target loci. ZNF423 suppress activation of EBF2 target genes that are part of the thermogenic program in brown and beige adipocytes. The interaction between ZNF423 and EBF2 is essential for the maintenance of the white adipose tissue phenotype (Shao et al. 2016; Shao et al. 2021). The transcriptional repression of EBF2 target genes by ZNF423 involves ZNF423-mediated recruitment of the transcriptional repressor complex NuRD (composed of, at least, core components MTA1 or MTA2 or MTA3, MBD3, the dimer of HDAC1 and HDAC2, RBBP4 and RBBP7, and peripherally associated proteins CHD3 or CHD4 and GATAD2A or GATAD2B) and interference with the recruitment of the transcription factor PPARG to the EBF2 target gene loci.
Based on mouse studies, the following human EBF2 target genes are inferred to be negatively regulated by ZNF423:
CIDEA (Shao et al. 2021: inability of ectopically expressed ZNF423 mutant defective in NuRD binding to repress CIDEA gene transcription in brown adipocytes);
DIO2 (Shao et al. 2016: significant increase in DIO2 mRNA levels upon knockout of ZNF423 gene in white adipocytes; Shao et al. 2021: inability of ectopically expressed ZNF423 mutant defective in NuRD binding to repress DIO2 gene transcription in brown adipocytes);
ELOVL3 (Shao et al. 2016: significant upregulation of ELOVL3 gene transcription by ZNF423 knockout in white adipocytes)
PPARA (Shao et al. 2021: by ChIP qPCR, ZNF423 gene deletion does not interfere with EBF2 binding but promotes PPARG binding to the PPARA gene locus; ZNF423 binds to PPARA gene locus);
PRDM16 (Shao et al. 2016: inhibition of induction of PRDM16 gene transcription by ectopically expressed EBF2 in white adipocytes by co-expression of ZNF423; reduced induction of PRDM16 luciferase reporter gene by EBF2 and the complex of PPARG2:RXRA in the presence of ZNF423; Shao et al. 2021: by ChIP qPCR, ZNF423 gene deletion does not interfere with EBF2 binding but promotes PPARG binding to the PRDM16 gene locus);
UCP1 (Shao et al. 2016: expression of UCP1 gene at both mRNA and protein levels is significantly increased by ZNF423 knockdown or ZNF423 gene knockout in white adipocytes, while expression of UCP1 is repressed by ectopic ZNF423 overexpression in brown and beige adipocytes; Shao et al. 2021: by ChIP qPCR, ZFN423 gene deletion does not interfere with EBF2 binding but promotes PPARG binding to the UCP1 gene locus).
Based on the strength of experimental evidence, UCP1, PPARA, and PRDM16 genes are annotated as members of ZNF423 target gene set, while CIDEA, DIO2, and ELOVL3 genes are annotated as candidate of ZNF423 target gene set.
ZNF423-mediated regulation of EBF2 target genes BLNC1, COX7A1, and PPARGC1A has not been tested.
Where:
  EBF2, EBF2:Blnc1 lncRNA:HNRNPU: PPARA gene, PRDM16 gene, UCP1 gene, (CIDEA gene, DIO2 gene, ELOVL3 gene) = any of EBF2, EBF2:Blnc1 lncRNA:HNRNPU:PPARA gene, EBF2, EBF2:Blnc1 lncRNA:HNRNPU:PRDM16 gene, EBF2, EBF2:Blnc1 lncRNA:HNRNPU:UCP1 gene, EBF2, EBF2:Blnc1 lncRNA:HNRNPU:CIDEA gene, EBF2, EBF2:Blnc1 lncRNA:HNRNPU:DIO2 gene, EBF2, EBF2:Blnc1 lncRNA:HNRNPU:ELOVL3 gene
  ZNF423:EBF2, EBF2:Blnc1 lncRNA:HNRNPU:PPARA gene, PRDM16 gene, UCP1 gene, (CIDEA gene, DIO2 gene, ELOVL3 gene) = any of ZNF423:EBF2, EBF2:Blnc1 lncRNA:HNRNPU:PPARA gene, ZNF423:EBF2, EBF2:Blnc1 lncRNA:HNRNPU:PRDM16 gene, ZNF423:EBF2, EBF2:Blnc1 lncRNA:HNRNPU:UCP1 gene, ZNF423:EBF2, EBF2:Blnc1 lncRNA:HNRNPU:CIDEA gene, ZNF423:EBF2, EBF2:Blnc1 lncRNA:HNRNPU:DIO2 gene, ZNF423:EBF2, EBF2:Blnc1 lncRNA:HNRNPU:ELOVL3 gene
  ZNF423:EBF2, EBF2:Blnc1 lncRNA:HNRNPU:PPARA gene = complex of ZNF423, EBF2, EBF2:Blnc1 lncRNA:HNRNPU:PPARA gene
  ZNF423:EBF2, EBF2:Blnc1 lncRNA:HNRNPU:PRDM16 gene = complex of ZNF423, EBF2, EBF2:Blnc1 lncRNA:HNRNPU:PRDM16 gene
  ZNF423:EBF2, EBF2:Blnc1 lncRNA:HNRNPU:UCP1 gene = complex of EBF2, EBF2:Blnc1 lncRNA:HNRNPU:UCP1 gene, ZNF423
  ZNF423:EBF2, EBF2:Blnc1 lncRNA:HNRNPU:CIDEA gene = complex of EBF2, EBF2:Blnc1 lncRNA:HNRNPU:CIDEA gene, ZNF423
  ZNF423:EBF2, EBF2:Blnc1 lncRNA:HNRNPU:DIO2 gene = complex of ZNF423, EBF2, EBF2:Blnc1 lncRNA:HNRNPU:DIO2 gene
  ZNF423:EBF2, EBF2:Blnc1 lncRNA:HNRNPU:ELOVL3 gene = complex of ZNF423, EBF2, EBF2:Blnc1 lncRNA:HNRNPU:ELOVL3 gene
  ZNF423:p-2S-SMAD1:p-2S-SMAD1:SMAD4 = complex of p-2S-SMAD1:p-2S-SMAD1:SMAD4, ZNF423
  p-2S-SMAD1:p-2S-SMAD1:SMAD4 = complex of SMAD4, 2 p-S463,S465-SMAD1
  p-S463,S465-SMAD1: with O-phospho-L-serine at 463, O-phospho-L-serine at 465
Evidence (PubMed): 27238639, 34620682
Leads to: step 7, step 4

(4) ZNF423 recruits NuRD to EBF2 target genes
Equation: 4 NuRD complex + ZNF423:EBF2, EBF2:Blnc1 lncRNA:HNRNPU:PPARA gene, UCP1 gene, (CIDEA gene, DIO2 gene) => NuRD:ZNF423:EBF2,EBF2:Blnc1 lncRNA:HNRNPU:PPARA gene, UCP1 gene, (CIDEA gene, DIO2 gene)
Location: nucleoplasm
Based on mouse studies, ZNF423 recruits the transcriptional repressor complex NuRD to EBF2 target gene loci. NuRD subunits shown to associate with ZNF423 by mass spectrometry include GATAD2B, HDAC2, MTA1, MTA2, CHD4, RBBP4 (RbAp48), and RBBP7 (RbAp46). NuRD subunits shown to associate with ZNF423 by co-immunoprecipitation followed by immunoblotting include CHD4, MTA1, HDAC1, and RBBP7. NuRD subunit CHD4 was shown to co-localize with ZNF423 and EBF2 at regulatory regions of EBF2 targets UCP1 and PPARA. In mouse cells, recombinant ZNF423 mutant protein lacking the NuRD interaction domain (ZNF423deltaNID) was shown to act as a dominant negative and lead to increased expression of EBF2 targets UCP1, CIDEA, and DIO2 (Shao et al. 2021).
Based on the strength of experimental evidence, UCP1 and PPARA genes are annotated as members of EBF2 target gene subset regulated by ZNF423 and NuRD, while CIDEA and DIO2 are annotated as candidates.
Where:
  NuRD complex = complex of MTA1, MTA2, MTA3, (GATAD2A, GATAD2B), Mi-2, RBBP4, HDAC1:HDAC2, RBBP7, MBD3
  MTA1, MTA2, MTA3 = any of MTA1, MTA2, MTA3
  (GATAD2A, GATAD2B) = any of GATAD2A, GATAD2B
  Mi-2 = any of CHD4, CHD3
  HDAC1:HDAC2 = complex of HDAC2, HDAC1
  ZNF423:EBF2, EBF2:Blnc1 lncRNA:HNRNPU:PPARA gene, UCP1 gene, (CIDEA gene, DIO2 gene) = any of ZNF423:EBF2, EBF2:Blnc1 lncRNA:HNRNPU:UCP1 gene, ZNF423:EBF2, EBF2:Blnc1 lncRNA:HNRNPU:PPARA gene, ZNF423:EBF2, EBF2:Blnc1 lncRNA:HNRNPU:CIDEA gene, ZNF423:EBF2, EBF2:Blnc1 lncRNA:HNRNPU:DIO2 gene
  NuRD:ZNF423:EBF2,EBF2:Blnc1 lncRNA:HNRNPU:PPARA gene, UCP1 gene, (CIDEA gene, DIO2 gene) = any of NuRD:ZNF423:EBF2, EBF2:Blnc1 lncRNA:HNRNPU:PPARA gene, NuRD:ZNF423:EBF2, EBF2:Blnc1 lncRNA:HNRNPU:UCP1 gene, NuRD:ZNF423:EBF2, EBF2:Blnc1 lncRNA:HNRNPU:CIDEA gene, NuRD:ZNF423:EBF2, EBF2:Blnc1 lncRNA:HNRNPU:DIO2 gene
  NuRD:ZNF423:EBF2, EBF2:Blnc1 lncRNA:HNRNPU:PPARA gene = complex of NuRD complex, ZNF423:EBF2, EBF2:Blnc1 lncRNA:HNRNPU:PPARA gene
  NuRD:ZNF423:EBF2, EBF2:Blnc1 lncRNA:HNRNPU:UCP1 gene = complex of NuRD complex, ZNF423:EBF2, EBF2:Blnc1 lncRNA:HNRNPU:UCP1 gene
  NuRD:ZNF423:EBF2, EBF2:Blnc1 lncRNA:HNRNPU:CIDEA gene = complex of NuRD complex, EBF2, EBF2:Blnc1 lncRNA:HNRNPU:CIDEA gene, ZNF423
  NuRD:ZNF423:EBF2, EBF2:Blnc1 lncRNA:HNRNPU:DIO2 gene = complex of NuRD complex, ZNF423, EBF2, EBF2:Blnc1 lncRNA:HNRNPU:DIO2 gene
Evidence (PubMed): 34620682
Leads to: step 8, step 9

(5) PPARGC1A gene expression is stimulated by EBF2
Equation: PPARGC1A gene => PPARGC1A
Location: nucleoplasm
Activators (+): Activated PPARG:RXRA (active unit: Activated PPARG:RXRA) | EBF2,EBF2:Blnc1 lncRNA:HNRNPU (active unit: EBF2,EBF2:Blnc1 lncRNA:HNRNPU)
PPARGC1A gene encodes peroxisome proliferator-activated receptor gamma coactivator 1-alpha, also known as PGC1alpha, a brown/beige adipocyte-specific coactivator of the PPARG:RXRA complex. Based on mouse studies, PPARGC1A gene expression is positively regulated by EBF2 (Rajakumari et al. 2013; Wang et al. 2014; Stine et al. 2016). Blnc1 lncRNA, a coactivator of EBF2, also positively regulates PPARGC1A expression (mouse study Zhao et al. 2014; mouse and human study Mi et al. 2017). PPARG, which is recruited to many brown/beige adipocyte genes in an EBF2-dependent manner, binds to regulatory sequences of the PPARGC1A gene (mouse study Pearson et al. 2019), and a synthetic PPARG ligand rosiglitazone stimulates PPARGC1A expression (mouse study Stine et al. 2016). Depletion of EBF2 or DPF3, a subunit of the BAF chromatin remodeling complex that associates with EBF2 at regulatory regions of EBF2 target genes, reduces activated chromatin mark H3K27ac and RNA Pol II at PPARGC1A gene (mouse study Shapira et al. 2017). As direct binding of EBF2 to PPARGC1A gene locus has not been reported, PPARGC1A is annotated as a candidate EBF2 target gene.
Where:
  Activated PPARG:RXRA = complex of PPARG natural ligands, 2 Brown,beige adipocyte-specific coactivators of PPARG:RXRA, RXRA natural ligands, PPARG:RXRA Heterodimer
  PPARG natural ligands = any of 15d-PGJ2, 13S-HODE, 9S-HODE
  15d-PGJ2 = 15-deoxy-Delta(12,14)-prostaglandin J2(1-)
  Brown,beige adipocyte-specific coactivators of PPARG:RXRA = any of PPARGC1A, PPARGC1B, NCOA1
  RXRA natural ligands = any of 9cRA, DHA, Phytanate
  9cRA = 9-cis-retinoic acid
  DHA = (4Z,7Z,10Z,13Z,16Z,19Z)-docosahexaenoate
  PPARG:RXRA Heterodimer = complex of RXRA, PPARG
Evidence (PubMed): 31123067, 28428261, 23499423, 28123941, 25002143, 26844207, 25197048
Leads to: step 6

(6) PPARG binds EBF2-bound gene loci
Equation: 5 PPARG:RXRA + 5 PPARG natural ligands + 10 Brown,beige adipocyte-specific coactivators of PPARG:RXRA + 5 RXRA natural ligands + EBF2, EBF2:Blnc1 lncRNA:HNRNPU:PPARA gene, PRDM16 gene, UCP1 gene, (CIDEA gene, PPARGC1A gene) => EBF2, EBF2:Blnc1 lncRNA:HNRNPU:Activated PPARG:RXRA:PPARA gene, PRDM16 gene, UCP1 gene, (CIDEA gene, PPARGC1A gene)
Location: nucleoplasm
Based on mouse studies, binding of EBF2 transcription factor to EBF sites within regulatory sequences of genes involved in brown/beige adipogenesis facilitates recruitment of PPARG to the nearby PPREs (peroxisome proliferator activator response elements). In mouse brown and beige adipocyte lineages, PPARG enhances EBF2-stimulated transcription of the brown/beige adipogenesis target genes: PPARA, PRDM16, and UCP1 by directly binding to these gene loci (Rajakumari et al. 2013). PPARG binding to the UCP1 gene locus in mouse cells was also reported in Angueira et al. 2020, and Liu et al. 2020. PPARG also binds to the EBF2 target gene PPARGC1A (Pearson et al. 2019), which encodes brown/beige fat tissue-specific coactivator of PPARG, PGC1alpha, but PPARG-mediated induction of PPARGC1A gene expression has not been tested. PPARG also binds to the regulatory region of the CIDEA gene (inferred from mouse homologs in Brunmeir et al. 2016), a candidate EBF2 target, but PPARG-mediated induction of CIDEA has not been tested. PPARGC1A and CIDEA genes are annotated as candidate targets of PPARG in the context of prior EBF2-mediated regulation of brown/beige adipogenesis genes.
PPARG functions as a component of an obligate heterodimer with RXRA. The PPARG:RXRA heterodimer binds to target sequences in an inactive state, recruiting corepressors to target genes. Binding of ligands such as fatty acids to PPARG and retinoic acid to RXRA induces release of corepressors and recruitment of coactivators that can be tissue-specific, such as the brown/beige fat-specific coactivator PPARGC1A. The sequential activation of the PPARG:RXRA heterodimer, not shown in the context of this pathway, is reviewed in Jeninga et al. 2009. Although PPARG splicing isoform PPARG2 is implicated as the most relevant adipogenesis isoform, both PPARG1 and PPARG2 are expressed in the adipose tissue and therefore both isoforms are shown as members of the PAPRG set. As ABL1-mediated phosphorylation of PPARG2 in response to environmental stimuli increases protein stability (inferred from mouse homologs in Keshet et al. 2014), the phosphorylated form of PPARG2 is also included in the PPARG set. PPARG is known to recruit the histone methyltransferase complex MLL4 to its target genes, which is implicated in the establishment of super-enhancers at some of the EBF2 target genes, such as PRDM16 (inferred from mouse homologs in Lai et al. 2017).
Where:
  PPARG:RXRA = any of PPARG1:RXRA Heterodimer, PPARG2:RXRA Heterodimer, p-Y78,Y102-PPARG2:RXRA Heterodimer
  PPARG1:RXRA Heterodimer = complex of PPARG1, RXRA
  PPARG2:RXRA Heterodimer = complex of PPARG2, RXRA
  p-Y78,Y102-PPARG2:RXRA Heterodimer = complex of p-Y78,Y102-PPARG2, RXRA
  p-Y78,Y102-PPARG2: with O4'-phospho-L-tyrosine at 78, O4'-phospho-L-tyrosine at 102
  EBF2, EBF2:Blnc1 lncRNA:HNRNPU:PPARA gene, PRDM16 gene, UCP1 gene, (CIDEA gene, PPARGC1A gene) = any of EBF2, EBF2:Blnc1 lncRNA:HNRNPU:PPARA gene, EBF2, EBF2:Blnc1 lncRNA:HNRNPU:PRDM16 gene, EBF2, EBF2:Blnc1 lncRNA:HNRNPU:UCP1 gene, EBF2, EBF2:Blnc1 lncRNA:HNRNPU:CIDEA gene, EBF2, EBF2:Blnc1 lncRNA:HNRNPU:PPARGC1A gene
  EBF2, EBF2:Blnc1 lncRNA:HNRNPU:Activated PPARG:RXRA:PPARA gene, PRDM16 gene, UCP1 gene, (CIDEA gene, PPARGC1A gene) = any of EBF2, EBF2:Blnc1 lncRNA:HNRNPU:Activated PPARG:RXRA:PPARA gene, EBF2, EBF2:Blnc1 lncRNA:HNRNPU:Activated PPARG:RXRA:PRDM16 gene, EBF2, EBF2:Blnc1 lncRNA:HNRNPU:Activated PPARG:RXRA:UCP1 gene, EBF2, EBF2:Blnc1 lncRNA:HNRNPU:Activated PPARG:RXRA:CIDEA gene, EBF2, EBF2:Blnc1 lncRNA:HNRNPU:Activated PPARG:RXRA:PPARGC1A gene
  EBF2, EBF2:Blnc1 lncRNA:HNRNPU:Activated PPARG:RXRA:PPARA gene = complex of Activated PPARG:RXRA, EBF2,EBF2:Blnc1 lncRNA:HNRNPU, PPARA gene
  EBF2, EBF2:Blnc1 lncRNA:HNRNPU:Activated PPARG:RXRA:PRDM16 gene = complex of Activated PPARG:RXRA, EBF2,EBF2:Blnc1 lncRNA:HNRNPU, PRDM16 gene
  EBF2, EBF2:Blnc1 lncRNA:HNRNPU:Activated PPARG:RXRA:UCP1 gene = complex of Activated PPARG:RXRA, EBF2,EBF2:Blnc1 lncRNA:HNRNPU, UCP1 gene
  EBF2, EBF2:Blnc1 lncRNA:HNRNPU:Activated PPARG:RXRA:CIDEA gene = complex of Activated PPARG:RXRA, EBF2, EBF2:Blnc1 lncRNA:HNRNPU:CIDEA gene
  EBF2, EBF2:Blnc1 lncRNA:HNRNPU:Activated PPARG:RXRA:PPARGC1A gene = complex of Activated PPARG:RXRA, EBF2, EBF2:Blnc1 lncRNA:HNRNPU:PPARGC1A gene
Evidence (PubMed): 31123067, 19748282, 32130892, 27923061, 23499423, 32404872, 28398509, 25368164
Leads to: step 8, step 7, step 9

(7) PRDM16 gene expression is stimulated by EBF2 and PPARG and repressed by ZNF423
Equation: PRDM16 gene => PRDM16
Location: nucleoplasm
Activators (+): EBF2, EBF2:Blnc1 lncRNA:HNRNPU, Activated PPARG:RXRA:PRDM16 gene (active unit: Activated PPARG:RXRA, EBF2,EBF2:Blnc1 lncRNA:HNRNPU)
Inhibitors (-): ZNF423:EBF2, EBF2:Blnc1 lncRNA:HNRNPU:PRDM16 gene (active unit: ZNF423)
PRDM16 gene encodes histone-lysine N-methyltransferase PRDM16, a transcriptional regulator that functions in the differentiation of brown adipose tissue. Based on mouse studies, expression of PRDM16 is directly regulated by the transcription factor EBF2, which binds to EBF binding elements in the PRDM16 gene (Rajakumari et al. 2013). EBF2-facilitated recruitment of the PPARG:RXRA transcription factor complex to the PPREs (peroxisome proliferator response elements) in the vicinity of EBF binding sites augments PRDM16 gene transcription synergistically with EBF2 (Rajakumari et al. 2013). PRDM16 mRNA level is significantly increased in the presence of mouse and human Blnc1 lncRNA that binds to and activates EBF2 transcriptional activity (Mi et al. 2017). During mouse brown fat differentiation, nearly all Ebf2+ precursor cells differentiate into Pparg+; Prdm16+ brown adipocytes (Wang et al. 2014). During differentiation of beige adipocytes in mouse inguinal white adipose tissue Ebf2 and Pparg synergistically upregulate Prdm16 mRNA levels (Stine et al. 2016). Fully differentiated brown adipocytes possess established super-enhancers at key cell type-specific genes, including Prdm16. In addition to the presence of EBF2 and PPARG, the PRDM16 super-enhancer is also bound by other adipogenesis transcription factors, such as CEBPB and CEBPA, as well as epigenetic regulators, such as MLL4 histone methyltransferase complex and CBP histone acetyltransferase, and exhibits epigenetic histone marks characteristic of active chromatin, such as MLL4-deposited H3K4me1 and CBP-deposited H3K27ac (inferred from mouse homologs in Lai et al. 2017). PRDM16 gene expression is negatively regulated by ZNF423-mediated inhibition of EBF2 transcriptional activity (inferred from mouse homologs in Shao et al. 2016; Shao et al. 2021).
Where:
  EBF2, EBF2:Blnc1 lncRNA:HNRNPU, Activated PPARG:RXRA:PRDM16 gene = any of EBF2, EBF2:Blnc1 lncRNA:HNRNPU:PRDM16 gene, EBF2, EBF2:Blnc1 lncRNA:HNRNPU:Activated PPARG:RXRA:PRDM16 gene
Evidence (PubMed): 28428261, 27238639, 28123941, 34620682, 26844207, 25197048, 28398509

(8) UCP1 gene expression is stimulated by EBF2 and PPARG and repressed by ZNF423 and NuRD
Equation: UCP1 gene [nucleoplasm] => UCP1 [mitochondrial inner membrane]
Activators (+): EBF2, EBF2:Blnc1 lncRNA:HNRNPU, Activated PPARG:RXRA:UCP1 gene [nucleoplasm] (active unit: EBF2,EBF2:Blnc1 lncRNA:HNRNPU, Activated PPARG:RXRA)
Inhibitors (-): NuRD:ZNF423:EBF2, EBF2:Blnc1 lncRNA:HNRNPU:UCP1 gene [nucleoplasm] (active unit: ZNF423, NuRD complex)
UCP1 gene encodes mitochondrial brown fat uncoupling protein 1, an inner mitochondrial membrane protein essential for thermogenic respiration in brown and beige adipocytes. Based on mouse studies, UCP1 gene is directly transcriptionally regulated by EBF2 transcription factor which binds to regulatory elements of the UCP1 gene to activate UCP1 gene transcription (Rajakumari et al. 2013; Wang et al. 2014; Shao et al. 2014; Shao et al. 2021). EBF2 facilitates recruitment of the PPARG:RXRA transcription factor complex to the PPAREs (peroxisome proliferator activator response elements) in the vicinity of EBF binding sites at the UCP1 gene locus. PPARG augments UCP1 gene transcription synergistically with EBF2 (mouse studies: Rajakumari et al. 2013; Shao et al. 2021). EBF2-mediated recruitment of the BAF complex to regulatory sequences in the UCP1 gene locus may precede EBF2-facilitated binding of PPARG to the UCP1 gene locus (mouse study Shao et al. 2021). During differentiation of beige adipocytes in mouse inguinal white adipose tissue Ebf2 and Pparg synergistically upregulate Ucp1 mRNA levels (Stine et al. 2016). In mouse, depletion of DPF3, a subunit of the BAF chromatin remodeling complex that binds EBF2 and promotes transcription of EBF2 target genes, leads to downregulation of UCP1 mRNA (Shapira et al. 2017). Blnc1 lncRNA, a cofactor of EBF2, significantly increases binding of EBF2 to the UCP1 gene locus and EBF2-mediated transcriptional activation of UCP1 (mouse study Zhao et al. 2014; mouse and human study Mi et al. 2017). MLL4 histone methyltransferase complex is required for the formation of the super-enhancer at the UCP1 gene locus (mouse study Lai et al. 2017). UCP1 gene expression is negatively regulated by ZNF423-mediated inhibition of EBF2 transcriptional activity, which is associated with the recruitment of the NuRD complex to the UCP1 gene regulatory sequences (mouse study Shao et al. 2021).
Where:
  EBF2, EBF2:Blnc1 lncRNA:HNRNPU, Activated PPARG:RXRA:UCP1 gene = any of EBF2, EBF2:Blnc1 lncRNA:HNRNPU:Activated PPARG:RXRA:UCP1 gene, EBF2, EBF2:Blnc1 lncRNA:HNRNPU:UCP1 gene
Evidence (PubMed): 28428261, 23499423, 27238639, 28123941, 34620682, 25002143, 26844207, 25197048, 28398509

(9) PPARA gene expression is stimulated by EBF2 and PPARG and repressed by ZNF423 and NuRD
Equation: PPARA gene => PPARA
Location: nucleoplasm
Activators (+): EBF2, EBF2:Blnc1 lncRNA:HNRNPU, Activated PPARG:RXRA:PPARA gene (active unit: EBF2,EBF2:Blnc1 lncRNA:HNRNPU, Activated PPARG:RXRA)
Inhibitors (-): NuRD:ZNF423:EBF2, EBF2:Blnc1 lncRNA:HNRNPU:PPARA gene (active unit: ZNF423, NuRD complex)
PPARA gene encodes peroxisome proliferator-activated receptor alpha, a ligand-activated transcription factor that functions as a key regulator of lipid metabolism in the brown adipose tissue. Based on mouse studies, expression of PPARA is directly regulated by the transcription factor EBF2, which binds to EBF binding elements in the PPARA gene (mouse studies Rajakumari et al. 2013; Shao et al. 2021). EBF2 facilitates recruitment of the PPARG:RXRA transcription factor complex to the PPAREs (peroxisome proliferator activator response elements) in the vicinity of EBF binding sites at the PPARA gene locus. PPARG augments PPARA gene transcription synergistically with EBF2 (mouse studies Rajakumari et al. 2013; Shao et al. 2021). EBF2-mediated recruitment of the BAF complex to regulatory sequences in the PPARA gene locus may precede EBF2-facilitated binding of PPARG to the PPARA gene locus (mouse study Shao et al. 2021). During differentiation of beige adipocytes in mouse inguinal white adipose tissue Ebf2 and Pparg synergistically upregulate Ppara mRNA levels (Stine et al. 2016). In mouse, depletion of DPF3, a subunit of the BAF chromatin remodeling complex that binds EBF2 and promotes transcription of EBF2 target genes, leads to downregulation of PPARA mRNA (Shapira et al. 2017). Blnc1 lncRNA, a cofactor of EBF2, significantly increases binding of EBF2 to the PPARA gene locus and EBF2-mediated transcriptional activation of PPARA (mouse study Zhao et al. 2014; mouse and human study Mi et al. 2017). PPARA gene expression is negatively regulated by ZNF423-mediated inhibition of EBF2 transcriptional activity, which is associated with the recruitment of the NuRD complex to the PPARA gene regulatory sequences (mouse study Shao et al. 2021).
Where:
  EBF2, EBF2:Blnc1 lncRNA:HNRNPU, Activated PPARG:RXRA:PPARA gene = any of EBF2, EBF2:Blnc1 lncRNA:HNRNPU:PPARA gene, EBF2, EBF2:Blnc1 lncRNA:HNRNPU:Activated PPARG:RXRA:PPARA gene
Evidence (PubMed): 28428261, 23499423, 28123941, 34620682, 25002143, 26844207

(10) COX7A1 gene expression is stimulated by EBF2
Equation: COX7A1 gene [nucleoplasm] => COX7A1 [mitochondrial inner membrane]
Activators (+): EBF2,EBF2:Blnc1 lncRNA:HNRNPU [nucleoplasm] (active unit: EBF2,EBF2:Blnc1 lncRNA:HNRNPU)
COX7A1 gene encodes cytochrome c oxidase subunit 7A1, a component of the cytochrome c oxidase complex that is part of the mitochondrial electron transport chain and localizes to the mitochondrial inner membrane. Based on mouse studies, COX7A1 gene expression is positively regulated by the transcription factor EBF2 during differentiation of brown and beige adipocytes (Rajakumari et al. 2013; Wang et al. 2014; Stine et al. 2016). Loss of EBF2 leads to a significant reduction in the level of active chromatin mark H3K27ac and RNA Pol II localization at the COX7A1 gene (mouse study Shapira et al. 2017). The level of Blnc1 lncRNA which acts as a cofactor for EBF2 positively correlates with COX7A1 mRNA level (mouse study Zhao et al. 2014). As direct binding of EBF2 to the regulatory sequences of COX7A1 gene has not been reported, COX7A1 is annotated as a candidate EBF2 target gene.
Evidence (PubMed): 28428261, 23499423, 25002143, 26844207, 25197048

(11) CIDEA gene expression is stimulated by EBF2 and PPARG and repressed by ZNF423 and NuRD
Equation: CIDEA gene [nucleoplasm] => CIDEA [cytosol]
Activators (+): Activated PPARG:RXRA [nucleoplasm] (active unit: Activated PPARG:RXRA) | EBF2,EBF2:Blnc1 lncRNA:HNRNPU [nucleoplasm] (active unit: EBF2,EBF2:Blnc1 lncRNA:HNRNPU)
Inhibitors (-): ZNF423 [nucleoplasm] (active unit: ZNF423) | NuRD complex [nucleoplasm] (active unit: NuRD complex)
CIDEA gene encodes lipid transferase CIDEA (also known as Cell death activator CIDE-A) that promotes lipid droplet formation by mediating lipid droplet fusion. Based entirely on mouse studies cited below CIDEA gene is annotated as a candidate EBF2 target gene, as no direct binding of EBF2 to the regulatory sequences of this gene has been reported. EBF2 stimulates expression of the CIDEA gene, while targeted Ebf2 knockout in mouse brown fat tissue results in severely reduced expression of the Cidea gene (Rajakumari et al. 2013; Wang et al. 2014). EBF2 promotes CIDEA gene expression in beige adipocytes (Stine et al. 2016). Knockdown of Blnc1, a lncRNA that interacts with the transcription factor EBF2 and stimulates EBF2-mediated induction of gene involved in beige and brown adipogenesis, leads to downregulation of CIDEA mRNA in brown preadipocytes, while Blnc1-transduced preadipocytes show upregulation of CIDEA mRNA (Zhao et al. 2014). EBF2 is required for the formation of the activating histone mark H3K27ac on the CIDEA gene and RNA Pol II recruitment (Shapira et al. 2017). MLL4 is required for the formation of the super-enhancer at the CIDEA gene locus (Lai et al. 2017), with ChIP-seq showing that PPARG binding sites in the CIDEA gene co-localize with H3K4me1 and H3K27ac marks of active chromatin (Brunmeir et al. 2016). The transcription factor SIX1, which directly interacts with EBF2, co-localizes with PPARG and activating histone marks at the CIDEA gene enhancer and is able to induce CIDEA gene transcription (Brunmeir et al. 2016). ZNF423, an inhibitor of EBF2 transcriptional activity, represses CIDEA gene expression and the repression is dependent on the ability of ZNF423 to interact with the NuRD transcriptional repressor complex (Shao et al. 2021).
Evidence (PubMed): 28428261, 27923061, 23499423, 25002143, 34620682, 26844207, 25197048, 28398509

(12) DIO2 gene transcription is stimulated by EBF2 and repressed by ZNF423
Equation: DIO2 gene [nucleoplasm] => DIO2 mRNA [cytosol]
Activators (+): EBF2,EBF2:Blnc1 lncRNA:HNRNPU [nucleoplasm] (active unit: EBF2,EBF2:Blnc1 lncRNA:HNRNPU)
Inhibitors (-): ZNF423 [nucleoplasm] (active unit: ZNF423) | NuRD complex [nucleoplasm] (active unit: NuRD complex)
DIO2 gene encodes type II iodothyronine deiodinase, which is essential for adaptive thermogenesis in brown adipose tissue, as one of the regulators of the adaptive thermogenesis is the thyroid hormone T3 (3,5,3’-triiodothyronine). Based entirely on different mouse studies cited below DIO2 gene is annotated as a candidate EBF2 target gene, as direct binding of EBF2 to the regulatory regions of this gene has not been reported. EBF2 promotes DIO2 gene expression in white adipocytes during their transition to beige adipocytes (Rajakumari et al. 2013), while knockdown of EBF2 mRNA in beige adipocytes leads to downregulation of DIO2 (Pearson et al. 2019). Upregulation of Blnc1, a lncRNA that interacts with the transcription factor EBF2 and stimulates EBF2-mediated induction of genes involved in beige and brown adipogenesis, is associated with upregulation of DIO2 mRNA expression (Zhao et al. 2014; Mi et al. 2017). Depletion of DPF3, a subunit of the BAF chromatin remodeling complex that binds EBF2 and promotes transcription of EBF2 target genes, leads to downregulation of DIO2 mRNA (Shapira et al. 2017). Ectopic overexpression of ID1, which was reported to bind to and negatively regulate EBF2, leads to reduced DIO2 expression (Patil et al. 2017). ZNF423, an inhibitor of EBF2 transcriptional activity, represses DIO2 gene expression (Shao et al. 2016; Shao et al. 2021) and the repression is dependent on the ability of ZNF423 to interact with the NuRD transcriptional repressor complex (Shao et al. 2021).
Evidence (PubMed): 31123067, 28428261, 28270523, 23499423, 27238639, 28123941, 25002143, 34620682

(13) ELOVL3 gene expression is stimulated by EBF2 and negatively regulated by ZNF423
Equation: ELOVL3 gene [nucleoplasm] => ELOVL3 [endoplasmic reticulum membrane]
Activators (+): EBF2,EBF2:Blnc1 lncRNA:HNRNPU [nucleoplasm] (active unit: EBF2,EBF2:Blnc1 lncRNA:HNRNPU)
Inhibitors (-): ZNF423 [nucleoplasm] (active unit: ZNF423)
ELOVL3 gene encodes elongation of very long chain fatty acids protein 3, an endoplasmic reticulum membrane enzyme involved in the elongation of long-chain fatty acids in brown adipocytes. ELOVL3 gene expression is positively regulated by the EBF2 cofactor Blnc1 lncRNA (mouse and human study Mi et al. 2017) and dependent on the EBF2-binding subunit of the BAF chromatin remodeling complex SMARCD1 (BAF60A) (mouse study Liu et al. 2020). ELOVL3 gene expression is negatively regulated by the EBF2 inhibitor ZNF423 (mouse study Shao et al. 2016). As direct binding of EBF2 to the regulatory sequences of ELOVL3 gene has not been reported, ELOVL3 is annotated as a candidate EBF2 target gene.
Evidence (PubMed): 27238639, 28123941, 32404872

(14) SMAD1:SMAD4 trimer binds ZNF423
Equation: p-2S-SMAD1:p-2S-SMAD1:SMAD4 + ZNF423 => ZNF423:p-2S-SMAD1:p-2S-SMAD1:SMAD4
Location: nucleoplasm
Activators (+): BMP7 dimer [extracellular region] (active unit: BMP7 dimer)
Based on studies in mice, bone morphogenic protein BMP7, known as the brown fat determination factor, stimulates formation of an active SMAD heterotrimer composed of two molecules of phosphorylated SMAD1 and one molecule of SMAD4 that binds to ZNF423 transcription factor. Binding of ZNF423 to the BMP7-induced complex of SMAD1 and SMAD4 interferes with association of ZNF423 with the EBF2 transcription factor (inferred from mouse homologs in Shao et al. 2016).
Where:
  BMP7 dimer = complex of 2 BMP7
Evidence (PubMed): 27238639

Participating genes (31): BLNC1, BMP7, CHD3, CHD4, CIDEA, COX7A1, DIO2, EBF2, ELOVL3, GATAD2A, GATAD2B, HDAC1, HDAC2, HNRNPU, MBD3, MTA1, MTA2, MTA3, NCOA1, PPARA, PPARG, PPARGC1A, PPARGC1B, PRDM16, RBBP4, RBBP7, RXRA, SMAD1, SMAD4, UCP1, ZNF423